Protein: OTC (ornithine transcarbamylase)
Species: Homo sapiens
Database: PhosphoSitePlus regulatory sites
Protein type: Amino Acid Metabolism - arginine and proline; EC 2.1.3.3; Mitochondrial; Transferase
UniProt: P00480

Modified sites with a known effect (1):
- K88 acetylation: SLGMIFEkRSTRTRL | domain OTCace_N | function: enzymatic activity, inhibited | PMID 19318352
